Organism: Homo sapiens

Complexes listed under this subunit:
- [this subunit]/PDIK1L: PDIK1L, [this subunit] [SIGNOR]

Subunit: STK35